Coenzyme A biosynthesis in Pelodictyon phaeoclathratiforme (strain DSM 5477 / BU-1)

Class: Cofactor biosynthesis

Sub-pathway: CoA from (R)-pantothenate
Step 4 of 5: Phosphopantetheine adenylyltransferase, gene coaD (Ppha_1192), UniProt B4SGQ2, EC 2.7.7.3
  (R)-4'-phosphopantetheine + ATP + H(+) = 3'-dephospho-CoA + diphosphate [RHEA:19801]
  Cofactors: Mg(2+)
  Location: Cytoplasm
  Evidence for the pathway: by sequence model
